Caption: In normal breast cells, the TGF-beta pathway is active in keeping Estrogen receptor-alpha cells from proliferating. A) In cancer cells with a luminal phenotype (e.g. MCF-7), the TGF-beta pathway is downregulated, ER-alpha and MTA3 are expressed, and Snail expression is inhibited. This results in a differentiated and epithelial phenotype with well-preserved cell junctions, and the cells are adherent and non-migratory. B) During EMT, expression of Snail (and/or Slug) causes downregulation of ER-alpha and upregulation of the TGF-beta pathway. However, TGF-beta now serves a pro-metastatic role, and early progenitor markers are induced, resulting in a more ‘claudin-low’ morphology that is more mesenchymal and highly migratory.
Paper: The Transcription Factors Snail and Slug Activate the Transforming Growth Factor-Beta Signaling Pathway in Breast Cancer. Archana Dhasarathy, et al. PLoS One. 2011;6(10):e26514. PMC3197668, F6
Pathway figure: The Transcription Factors Snail and Slug Activate the Transforming Growth Factor-Beta Signaling Pathway in Breast Cancer
